A compound

[Properties]
  Formula: C5H8N2S4. Zn
  Exact mass: 287.8862
  Mol weight: 289.7994

[Classification]
  Pesticides > Pesticides > Fungicides > Dithiocarbamate fungicides

This compound is Propineb.
KEGG compound C18450

[Cross-references]
  CAS: 12071-83-9
  PubChem: 124489124
  ChEBI: 81755
